MNXR150034: beta-L-galactose-1-phosphate phosphohydrolase

Reaction: L-galactose + phosphate = beta-L-galactose 1-phosphate + H2O
Mass and charge balanced.
EC numbers: 3.1.3.-; 3.1.3.93 (L-galactose 1-phosphate phosphatase)

The same reaction in each source database:
- KEGG R07674 (beta-L-galactose-1-phosphate phosphohydrolase): beta-L-Galactose 1-phosphate + H2O <=> L-Galactose + Orthophosphate
- MetaCyc RXNQT-4142: beta-L-galactose 1-phosphate + H2O => L-galactopyranose + phosphate
- Rhea 26349: beta-L-galactose 1-phosphate + H2O = L-galactose + phosphate
- ModelSEED rxn07489 (R07674; RXNQT-4142; beta-L-galactose-1-phosphate phosphohydrolase): H2O + L-Galactose 1-phosphate = Phosphate + L-Galactose
- ModelSEED rxn31053 (RXNQT-4142; beta-L-galactose-1-phosphate phosphohydrolase; reac_1263): H2O + L-Galactose 1-phosphate = Phosphate + L-Galactose
- ModelSEED rxn33628 (RXNQT-4142; beta-L-galactose-1-phosphate phosphohydrolase; rxn1511_p): H2O + L-Galactose 1-phosphate = Phosphate + L-Galactose
- ModelSEED rxn46121: H2O + alpha-L-galactose-1-phosphate = Phosphate + L-Galactose
